# dipeptidyl aminopeptidase-like protein 6
KEGG ortholog K23013
Symbol: DPP6

[Diseases]
  Familial idiopathic ventricular fibrillation (H00730)
  Autosomal dominant intellectual developmental disorder (H00773)

[Functional classification]
  KEGG Orthology (KO) > Not Included in Pathway or Brite > Unclassified: signaling and cellular processes > Transport

[Genes in model organisms]
  Homo sapiens (human): DPP6
  Mus musculus (house mouse): Dpp6
  Rattus norvegicus (rat): Dpp6
  Danio rerio (zebrafish): dpp6a, dpp6b

[Cross-references]
  TC: 8.A.51.1.1

[References]
  Jerng HH and Pfaffinger PJ. Incorporation of DPP6a and DPP6K variants in ternary Kv4 channel complex reconstitutes properties of A-type K current in rat cerebellar granule cells. PLoS One 7:e38205 (2012) doi:10.1371/journal.pone.0038205
